Pathway figure: DHA Protects Hepatocytes from Oxidative Injury through GPR120/ERK-Mediated Mitophagy
Paper: DHA Protects Hepatocytes from Oxidative Injury through GPR120/ERK-Mediated Mitophagy. Jinglong Chen, et al. Int J Mol Sci. 2021 Jun;22(11):5675. PMC8198367, F8
Candidate Homo sapiens genes, from OCR of the figure and alias matching: BECN1, FFAR4, MAPK3, MAPK1, GTF2H1, SQSTM1, KHDRBS1, NUP62, DCTN4

Caption: The schematic representation shows that DHA attenuates H2O2-induced hepatocyte injury through ERK1/2-dependent mitophagy. Oxidative stress would induce hepatocyte apoptosis by impairing mitochondrial function. DHA and TUG891 (a agonist of GPR120) supplementation activates GPR120/ERK1/2 signaling pathway which regulates PINK1/Parkin-mediated mitophagy. The up-regulation of protective mitophagy level promotes mitochondrial renewal and maintains mitochondrial homeostasis during oxidative injury. However, inhibiting the activation of ERK1/2 and autophagy by selective inhibitor U0126 or 3-MA, respectively, could block the protective effect of DHA.
